EC 2.7.4.28: ([Pyruvate, water dikinase] phosphate) phosphotransferase

Other names: PSRP
Class: Transferases (EC 2.-.-.-) > Transferring phosphorus-containing groups (EC 2.7.-.-) > Phosphotransferases with a phosphate group as acceptor (EC 2.7.4.-)
Reaction catalysed:
- [pyruvate, water dikinase]-phosphate + phosphate + H(+) = [pyruvate, water dikinase] + diphosphate
Rhea reactions: [pyruvate, water dikinase]-phosphate + phosphate + H(+) = [pyruvate, water dikinase] + diphosphate (RHEA:48580)
Comments:
- The enzyme from the bacterium Escherichia coli is bifunctional and catalyzes both the phosphorylation and dephosphorylation of pyruvate, water dikinase (EC 2.7.9.2), cf. EC 2.7.11.33.
- Formerly EC 2.7.4.n2.

Swiss-Prot proteins (206 in 206 organisms):
- Acidovorax ebreus (strain TPSY) (Diaphorobacter sp. (strain TPSY)): Dtpsy_2367 (B9MC99)
- Acidovorax sp. (strain JS42): Ajs_2880 (A1W9U6)
- Acinetobacter baumannii (strain AB0057): AB57_2500 (B7IBB3)
- Acinetobacter baumannii (strain AB307-0294): ABBFA_001301 (B7H0K8)
- Acinetobacter baumannii (strain ATCC 17978 / DSM 105126 / CIP 53.77 / LMG 1025 / NCDC KC755 / 5377): A1S_2163 (A3M6P6)
- Acinetobacter baumannii (strain AYE): ABAYE1392 (B0V7F2)
- Acinetobacter baumannii (strain SDF): ABSDF1578 (B0VM18)
- Acinetobacter baylyi (strain ATCC 33305 / BD413 / ADP1): ACIAD2422 (Q6F9R8)
- Aeromonas hydrophila subsp. hydrophila (strain ATCC 7966 / DSM 30187 / BCRC 13018 / CCUG 14551 / JCM 1027 / KCTC 2358 / NCIMB 9240 / NCTC 8049): AHA_2692 (A0KLP9)
- Aeromonas salmonicida (strain A449): ASA_2545 (A4SNV2)
- Albidiferax ferrireducens (strain ATCC BAA-621 / DSM 15236 / T118) (Rhodoferax ferrireducens): Rfer_2190 (Q21WD9)
- Alcanivorax borkumensis (strain ATCC 700651 / DSM 11573 / NCIMB 13689 / SK2): ABO_1428 (Q0VPM2)
- Alkalilimnicola ehrlichii (strain ATCC BAA-1101 / DSM 17681 / MLHE-1): Mlg_1889 (Q0A7F4)
- Alteromonas mediterranea (strain DSM 17117 / CIP 110805 / LMG 28347 / Deep ecotype): MADE_1008595 (B4RRY0)
- Aromatoleum aromaticum (strain DSM 19018 / LMG 30748 / EbN1) (Azoarcus sp. (strain EbN1)): AZOSEA33100 (Q5NZS9)
- Azoarcus olearius: azo2168 (A1K7I0)
- Azotobacter vinelandii (strain DJ / ATCC BAA-1303): Avin_23260 (C1DHB9)
- Bordetella avium (strain 197N): BAV1750 (Q2L142)
- Bordetella bronchiseptica (strain ATCC BAA-588 / NCTC 13252 / RB50) (Alcaligenes bronchisepticus): BB2621 (Q7WJ78)
- Bordetella parapertussis (strain 12822 / ATCC BAA-587 / NCTC 13253): BPP1543 (Q7WA44)
- Bordetella pertussis (strain Tohama I / ATCC BAA-589 / NCTC 13251): BP1435 (Q7VYB4)
- Burkholderia ambifaria (strain ATCC BAA-244 / DSM 16087 / CCUG 44356 / LMG 19182 / AMMD) (Burkholderia cepacia (strain AMMD)): Bamb_2036 (Q0BE31)
- Burkholderia ambifaria (strain MC40-6): BamMC406_1905 (B1YS58)
- Burkholderia cenocepacia (strain ATCC BAA-245 / DSM 16553 / LMG 16656 / NCTC 13227 / J2315 / CF5610) (Burkholderia cepacia (strain J2315)): BceJ2315_20370 (B4EC82)
- Burkholderia cenocepacia (strain HI2424): Bcen2424_2003 (A0K8C7)
- Burkholderia lata (strain ATCC 17760 / DSM 23089 / LMG 22485 / NCIMB 9086 / R18194 / 383): Bcep18194_A5313 (Q39F59)
- Burkholderia mallei (strain ATCC 23344): BMA1539 (Q62JE0)
- Burkholderia mallei (strain NCTC 10229): BMA10229_A3272 (A2SB89)
- Burkholderia mallei (strain NCTC 10247): BMA10247_1311 (A3MKS6)
- Burkholderia mallei (strain SAVP1): BMASAVP1_A2039 (A1V552)
- Burkholderia multivorans (strain ATCC 17616 / 249): Bmul_1273 (A9AIN0)
- Burkholderia orbicola (strain AU 1054): Bcen_6074 (Q1BHG6)
- Burkholderia orbicola (strain MC0-3): Bcenmc03_2023 (B1JUD4)
- Burkholderia pseudomallei (strain 1106a): BURPS1106A_2476 (A3NWL4)
- Burkholderia pseudomallei (strain 1710b): BURPS1710b_2566 (Q3JR45)
- Burkholderia pseudomallei (strain 668): BURPS668_2420 (A3NAT0)
- Burkholderia pseudomallei (strain K96243): BPSL2143 (Q63T28)
- Burkholderia thailandensis (strain ATCC 700388 / DSM 13276 / CCUG 48851 / CIP 106301 / E264): BTH_I2043 (Q2SWY2)
- Burkholderia vietnamiensis (strain G4 / LMG 22486) (Burkholderia cepacia (strain R1808)): Bcep1808_1909 (A4JF59)
- Chromobacterium violaceum (strain ATCC 12472 / DSM 30191 / JCM 1249 / CCUG 213 / NBRC 12614 / NCIMB 9131 / NCTC 9757 / MK): CV_3710 (Q7NRS0)
- Chromohalobacter israelensis (strain ATCC BAA-138 / DSM 3043 / CIP 106854 / NCIMB 13768 / 1H11) (Chromohalobacter salexigens): Csal_2063 (Q1QVU4)
- Citrobacter koseri (strain ATCC BAA-895 / CDC 4225-83 / SGSC4696): CKO_01727 (A8AH93)
- Colwellia psychrerythraea (strain 34H / ATCC BAA-681) (Vibrio psychroerythus): CPS_3013 (Q47ZQ7)
- Cronobacter sakazakii (strain ATCC BAA-894) (Enterobacter sakazakii): ESA_02103 (A7MP11)
- Cupriavidus metallidurans (strain ATCC 43123 / DSM 2839 / NBRC 102507 / CH34) (Ralstonia metallidurans): Rmet_1452 (Q1LNE1)
- Cupriavidus necator (strain ATCC 17699 / DSM 428 / KCTC 22496 / NCIMB 10442 / H16 / Stanier 337) (Ralstonia eutropha): H16_A2039 (Q0KA32)
- Cupriavidus pinatubonensis (strain JMP 134 / LMG 1197) (Cupriavidus necator (strain JMP 134)): Reut_A1865 (Q470F3)
- Dechloromonas aromatica (strain RCB): Daro_1758 (Q47F76)
- Deinococcus geothermalis (strain DSM 11300 / CIP 105573 / AG-3a): Dgeo_0622 (Q1J0R0)
- Deinococcus radiodurans (strain ATCC 13939 / DSM 20539 / JCM 16871 / CCUG 27074 / LMG 4051 / NBRC 15346 / NCIMB 9279 / VKM B-1422 / R1): DR_1728 (Q9RTN2)
- Delftia acidovorans (strain DSM 14801 / SPH-1): Daci_5065 (A9BMZ9)
- Desulfotalea psychrophila (strain LSv54 / DSM 12343): DP2529 (Q6AK68)
- Dichelobacter nodosus (strain VCS1703A): DNO_0628 (A5EVB6)
- Ectopseudomonas mendocina (strain ymp) (Pseudomonas mendocina): Pmen_2084 (A4XU29)
- Enterobacter agglomerans (Erwinia herbicola) (Pantoea agglomerans): ydiA (O54458)
- Enterobacter sp. (strain 638): Ent638_1744 (A4W9P3)
- Erwinia tasmaniensis (strain DSM 17950 / CFBP 7177 / CIP 109463 / NCPPB 4357 / Et1/99): ETA_18250 (B2VK01)
- Escherichia coli (strain 55989 / EAEC): ppsR (B7L6H6)
- Escherichia coli (strain ATCC 8739 / DSM 1576 / NBRC 3972 / NCIMB 8545 / WDCM 00012 / Crooks): ppsR (B1IQ53)
- Escherichia coli (strain K12 / DH10B): ppsR (B1XG10)
- Escherichia coli (strain K12 / MC4100 / BW2952): ppsR (C4ZYG5)
- Escherichia coli (strain K12): ppsR (P0A8A4)
- Escherichia coli (strain SE11): ppsR (B6I8Q8)
- Escherichia coli (strain SMS-3-5 / SECEC): ppsR (B1LE27)
- Escherichia coli (strain UTI89 / UPEC): ppsR (Q1RB92)
- Escherichia coli O127:H6 (strain E2348/69 / EPEC): ppsR (B7US42)
- Escherichia coli O139:H28 (strain E24377A / ETEC): ppsR (A7ZMH0)
- Escherichia coli O157:H7: ppsR (P0A8A6)
- Escherichia coli O157:H7 (strain EC4115 / EHEC): ppsR (B5YPZ1)
- Escherichia coli O17:K52:H18 (strain UMN026 / ExPEC): ppsR (B7N541)
- Escherichia coli O1:K1 / APEC: ppsR (A1ABP0)
- Escherichia coli O45:K1 (strain S88 / ExPEC): ppsR (B7MAR4)
- Escherichia coli O6:H1 (strain CFT073 / ATCC 700928 / UPEC): ppsR (P0A8A5)
- Escherichia coli O6:K15:H31 (strain 536 / UPEC): ppsR (Q0THC5)
- Escherichia coli O7:K1 (strain IAI39 / ExPEC): ppsR (B7NTS8)
- Escherichia coli O8 (strain IAI1): ppsR (B7M1B1)
- Escherichia coli O81 (strain ED1a): ppsR (B7MVI2)
- Escherichia coli O9:H4 (strain HS): ppsR (A8A0P5)
- Escherichia fergusonii (strain ATCC 35469 / DSM 13698 / CCUG 18766 / IAM 14443 / JCM 21226 / LMG 7866 / NBRC 102419 / NCTC 12128 / CDC 0568-73): ppsR (B7LQ85)
- Hahella chejuensis (strain KCTC 2396): HCH_02122 (Q2SK73)
- Halorhodospira halophila (strain DSM 244 / SL1) (Ectothiorhodospira halophila (strain DSM 244 / SL1)): Hhal_0219 (A1WTK1)
- Herminiimonas arsenicoxydans: HEAR1351 (A4G4T7)
- Idiomarina loihiensis (strain ATCC BAA-735 / DSM 15497 / L2-TR): IL1317 (Q5QZ06)
- Janthinobacterium sp. (strain Marseille) (Minibacterium massiliensis): mma_2042 (A6SZN5)
- Klebsiella pneumoniae subsp. pneumoniae (strain ATCC 700721 / MGH 78578): KPN78578_21280 (A6TAG8)
- Klebsiella variicola (strain 342) (Klebsiella pneumoniae): KPK_2157 (B5XQE5)
- Laribacter hongkongensis (strain HLHK9): LHK_02669 (C1DCN2)
- Legionella pneumophila (strain Corby): LPC_0949 (A5IC23)
- Legionella pneumophila (strain Lens): lpl1498 (Q5WWF5)
- Legionella pneumophila (strain Paris): lpp1485 (Q5X535)
- Legionella pneumophila subsp. pneumophila (strain Philadelphia 1 / ATCC 33152 / DSM 7513): lpg1528 (Q5ZVB2)
- Leptothrix cholodnii (strain ATCC 51168 / LMG 8142 / SP-6) (Leptothrix discophora (strain SP-6)): Lcho_2834 (B1XXH9)
- Marinobacter nauticus (strain ATCC 700491 / DSM 11845 / VT8) (Marinobacter aquaeolei): Maqu_1884 (A1U1U7)
- Methylibium petroleiphilum (strain ATCC BAA-1232 / LMG 22953 / PM1): Mpe_A1520 (A2SFZ3)
- Methylobacillus flagellatus (strain ATCC 51484 / DSM 6875 / VKM B-1610 / KT): Mfla_2204 (Q1GZ66)
- Neisseria gonorrhoeae (strain ATCC 700825 / FA 1090): NGO_0202 (Q5FA32)
- Neisseria gonorrhoeae (strain NCCP11945): NGK_0333 (B4RJM3)
- Neisseria meningitidis serogroup A / serotype 4A (strain DSM 15465 / Z2491): NMA0827 (Q9JVI4)
- Neisseria meningitidis serogroup B (strain ATCC BAA-335 / MC58): NMB0619 (Q9K0I1)
- Neisseria meningitidis serogroup C (strain 053442): NMCC_0567 (A9M2P6)
- Neisseria meningitidis serogroup C / serotype 2a (strain ATCC 700532 / DSM 15464 / FAM18): NMC0562 (A1KSM7)
- Nitrosomonas europaea (strain ATCC 19718 / CIP 103999 / KCTC 2705 / NBRC 14298): NE2358 (Q81ZK5)
- Nitrosomonas eutropha (strain DSM 101675 / C91 / Nm57): Neut_0869 (Q0AHQ0)
- Nitrosospira multiformis (strain ATCC 25196 / NCIMB 11849 / C 71): Nmul_A0997 (Q2YAC1)
- Paraburkholderia phytofirmans (strain DSM 17436 / LMG 22146 / PsJN) (Burkholderia phytofirmans): Bphyt_2439 (B2T5H8)
- Paraburkholderia xenovorans (strain LB400): Bxeno_A2719 (Q13XD2)
- Paracidovorax citrulli (strain AAC00-1) (Acidovorax citrulli): Aave_1381 (A1TLY4)
- Pectobacterium atrosepticum (strain SCRI 1043 / ATCC BAA-672) (Erwinia carotovora subsp. atroseptica): ECA1852 (Q6D636)
- Photobacterium profundum (strain SS9): PBPRA1750 (Q6LRB9)
- Photorhabdus laumondii subsp. laumondii (strain DSM 15139 / CIP 105565 / TT01) (Photorhabdus luminescens subsp. laumondii): plu2629 (Q7N3T4)
- Polaromonas naphthalenivorans (strain CJ2): Pnap_2400 (A1VPX9)
- Polaromonas sp. (strain JS666 / ATCC BAA-500): Bpro_3043 (Q128T5)
- Pseudoalteromonas atlantica (strain T6c / ATCC BAA-1087): Patl_1743 (Q15V24)
- Pseudoalteromonas translucida (strain TAC 125): PSHAb0558 (Q3ICL0)
- Pseudomonas aeruginosa (strain ATCC 15692 / DSM 22644 / CIP 104116 / JCM 14847 / LMG 12228 / 1C / PRS 101 / PAO1): PA1769 (Q9I2X0)
- Pseudomonas aeruginosa (strain LESB58): PLES_35601 (B7VBB0)
- Pseudomonas aeruginosa (strain UCBPP-PA14): PA14_41680 (Q02KR0)
- Pseudomonas entomophila (strain DSM 28517 / CCUG 61470 / CECT 7985 / L48): PSEEN1741 (Q1ICM7)
- Pseudomonas fluorescens (strain ATCC BAA-477 / NRRL B-23932 / Pf-5): PFL_1868 (Q4KFJ6)
- Pseudomonas fluorescens (strain Pf0-1): Pfl01_1769 (Q3KFE4)
- Pseudomonas fluorescens (strain SBW25): PFLU_4621 (C3K116)
- Pseudomonas putida (strain ATCC 47054 / DSM 6125 / CFBP 8728 / NCIMB 11950 / KT2440): PP_2081 (Q88L54)
- Pseudomonas putida (strain ATCC 700007 / DSM 6899 / JCM 31910 / BCRC 17059 / LMG 24140 / F1): Pput_3659 (A5W6M3)
- Pseudomonas putida (strain GB-1): PputGB1_1592 (B0KG76)
- Pseudomonas putida (strain W619): PputW619_1599 (B1J593)
- Pseudomonas savastanoi pv. phaseolicola (strain 1448A / Race 6) (Pseudomonas syringae pv. phaseolicola (strain 1448A / Race 6)): PSPPH_2060 (Q48JZ6)
- Pseudomonas syringae pv. syringae (strain B728a): Psyr_2089 (Q4ZUP0)
- Pseudomonas syringae pv. tomato (strain ATCC BAA-871 / DC3000): PSPTO_2291 (Q883Q9)
- Psychrobacter arcticus (strain DSM 17307 / VKM B-2377 / 273-4): Psyc_1334 (Q4FS24)
- Psychrobacter cryohalolentis (strain ATCC BAA-1226 / DSM 17306 / VKM B-2378 / K5): Pcryo_1035 (Q1QBY7)
- Ralstonia nicotianae (strain ATCC BAA-1114 / GMI1000) (Ralstonia solanacearum): RSc1420 (Q8XZH5)
- Salmonella agona (strain SL483): ppsR (B5F7E7)
- Salmonella choleraesuis (strain SC-B67): ppsR (Q57PT8)
- Salmonella dublin (strain CT_02021853): ppsR (B5FJ93)
- Salmonella enteritidis PT4 (strain P125109): ppsR (B5QVV3)
- Salmonella gallinarum (strain 287/91 / NCTC 13346): ppsR (B5RAV8)
- Salmonella heidelberg (strain SL476): ppsR (B4TGI5)
- Salmonella newport (strain SL254): ppsR (B4T4P3)
- Salmonella paratyphi A (strain AKU_12601): ppsR (B5BA27)
- Salmonella paratyphi A (strain ATCC 9150 / SARB42): ppsR (Q5PH77)
- Salmonella paratyphi B (strain ATCC BAA-1250 / SPB7): ppsR (A9N171)
- Salmonella paratyphi C (strain RKS4594): ppsR (C0Q632)
- Salmonella schwarzengrund (strain CVM19633): ppsR (B4TUG5)
- Salmonella typhi: ppsR (P67198)
- Salmonella typhimurium (strain LT2 / SGSC1412 / ATCC 700720): ppsR (P67197)
- Shewanella amazonensis (strain ATCC BAA-1098 / SB2B): Sama_2073 (A1S7C2)
- Shewanella baltica (strain OS155 / ATCC BAA-1091): Sbal_2489 (A3D5G9)
- Shewanella baltica (strain OS185): Shew185_2482 (A6WP80)
- Shewanella baltica (strain OS195): Sbal195_2602 (A9L4I0)
- Shewanella baltica (strain OS223): Sbal223_1862 (B8E794)
- Shewanella denitrificans (strain OS217 / ATCC BAA-1090 / DSM 15013): Sden_2010 (Q12MN3)
- Shewanella frigidimarina (strain NCIMB 400): Sfri_2298 (Q081C1)
- Shewanella halifaxensis (strain HAW-EB4): Shal_1704 (B0TPZ1)
- Shewanella loihica (strain ATCC BAA-1088 / PV-4): Shew_1548 (A3QD67)
- Shewanella oneidensis (strain ATCC 700550 / JCM 31522 / CIP 106686 / LMG 19005 / NCIMB 14063 / MR-1): SO_2645 (Q8EDU8)
- Shewanella pealeana (strain ATCC 700345 / ANG-SQ1): Spea_2550 (A8H5N3)
- Shewanella piezotolerans (strain WP3 / JCM 13877): swp_1850 (B8CLG1)
- Shewanella putrefaciens (strain CN-32 / ATCC BAA-453): Sputcn32_2244 (A4Y7N2)
- Shewanella sediminis (strain HAW-EB3): Ssed_1870 (A8FUF8)
- Shewanella sp. (strain ANA-3): Shewana3_1735 (A0KVZ9)
- Shewanella sp. (strain MR-4): Shewmr4_1591 (Q0HJU9)
- Shewanella sp. (strain MR-7): Shewmr7_1666 (Q0HW44)
- Shewanella sp. (strain W3-18-1): Sputw3181_1764 (A1RIV6)
- Shewanella woodyi (strain ATCC 51908 / MS32): Swoo_2716 (B1KIE1)
- Shigella boydii serotype 18 (strain CDC 3083-94 / BS512): ppsR (B2U2K8)
- Shigella boydii serotype 4 (strain Sb227): ppsR (Q321G0)
- Shigella dysenteriae serotype 1 (strain Sd197): ppsR (Q32FJ7)
- Shigella flexneri: ppsR (P0A8A7)
- Shigella flexneri serotype 5b (strain 8401): ppsR (Q0T4R2)
- Shigella sonnei (strain Ss046): ppsR (Q3Z250)
- Sodalis glossinidius (strain morsitans): SG1428 (Q2NT22)
- Stenotrophomonas maltophilia (strain K279a): Smlt2974 (B2FJE7)
- Stenotrophomonas maltophilia (strain R551-3): Smal_2421 (B4SMR2)
- Stutzerimonas stutzeri (strain A1501) (Pseudomonas stutzeri): PST_2038 (A4VL58)
- Thiobacillus denitrificans (strain ATCC 25259 / T1): Tbd_0617 (Q3SL47)
- Thiocapsa roseopersicina: Q83WU4
- Variovorax paradoxus (strain S110): Vapar_1815 (C5CUN7)
- Verminephrobacter eiseniae (strain EF01-2): Veis_2049 (A1WJJ2)
- Vibrio atlanticus (strain LGP32) (Vibrio splendidus (strain Mel32)): VS_II1224 (B7VSY8)
- Vibrio campbellii (strain ATCC BAA-1116): VIBHAR_06516 (A7N4V5)
- Vibrio cholerae serotype O1 (strain ATCC 39315 / El Tor Inaba N16961): VC_A0986 (Q9KKW4)
- Vibrio cholerae serotype O1 (strain ATCC 39541 / Classical Ogawa 395 / O395): VC0395_0252 (A5F0Z4)
- Vibrio cholerae serotype O1 (strain M66-2): VCM66_A0945 (C3LWP9)
- Vibrio parahaemolyticus serotype O3:K6 (strain RIMD 2210633): VPA0373 (Q87J80)
- Vibrio vulnificus (strain CMCP6): VV2_0006 (Q8D7Y9)
- Vibrio vulnificus (strain YJ016): VVA0515 (Q7MF05)
- Xanthomonas campestris pv. campestris (strain 8004): XC_1953 (Q4UVA7)
- Xanthomonas campestris pv. campestris (strain ATCC 33913 / DSM 3586 / NCPPB 528 / LMG 568 / P 25): XCC2165 (Q8P8S4)
- Xanthomonas campestris pv. campestris (strain B100): xcc-b100_2016 (B0RSD4)
- Xanthomonas citri pv. citri (strain 306): XAC2042 (Q8PKW5)
- Xanthomonas euvesicatoria pv. vesicatoria (strain 85-10) (Xanthomonas campestris pv. vesicatoria): XCV2203 (Q3BTH9)
- Xanthomonas oryzae pv. oryzae (strain KACC10331 / KXO85): XOO2212 (Q5H0Q5)
- Xanthomonas oryzae pv. oryzae (strain MAFF 311018): XOO2080 (Q2P3P2)
- Xylella fastidiosa (strain 9a5c): XF_1260 (Q9PDW9)
- Xylella fastidiosa (strain M12): Xfasm12_0594 (B0U5U4)
- Xylella fastidiosa (strain M23): XfasM23_0549 (B2I916)
- Xylella fastidiosa (strain Temecula1 / ATCC 700964): PD_0525 (Q87E04)
- Yersinia enterocolitica serotype O:8 / biotype 1B (strain NCTC 13174 / 8081): YE2177 (A1JPI0)
- Yersinia pestis: YPO2410 (Q8ZDY4)
- Yersinia pestis (strain Pestoides F): YPDSF_0739 (A4TIN3)
- Yersinia pestis bv. Antiqua (strain Antiqua): YPA_1754 (Q1C752)
- Yersinia pestis bv. Antiqua (strain Nepal516): YPN_1864 (Q1CII7)
- Yersinia pseudotuberculosis serotype I (strain IP32953): YPTB2319 (Q66A13)
- Yersinia pseudotuberculosis serotype IB (strain PB1/+): YPTS_2394 (B2K5K4)
- Yersinia pseudotuberculosis serotype O:1b (strain IP 31758): YpsIP31758_1736 (A7FHI3)
- Yersinia pseudotuberculosis serotype O:3 (strain YPIII): YPK_1842 (B1JJ39)
